L-arginine biosynthesis in Xylella fastidiosa (strain Temecula1 / ATCC 700964)

Class: Amino-acid biosynthesis

Member: N-acetylornithine carbamoyltransferase, gene argF' (PD_0290), UniProt Q87EL4, EC 2.1.3.9
  N(2)-acetyl-L-ornithine + carbamoyl phosphate => N(2)-acetyl-L-citrulline + phosphate + H(+) [RHEA:18609]
  Regulation: Carboxylation at Lys-302 increases the catalytic activity of the enzyme.
  Location: Cytoplasm
  Function: Catalyzes the transfer of the carbamoyl group from carbamoyl phosphate to the delta-amino group of N(2)-acetyl-L-ornithine to produce N(2)-acetyl-L-citrulline. This is a step in an alternative arginine biosynthesis pathway. The enzyme has no activity with ornithine.
  Evidence for the pathway: by similarity

Sub-pathway: N(2)-acetyl-L-ornithine from L-glutamate
Step 2 of 4: Acetylglutamate kinase, gene argB (PD_0293), UniProt Q87EL2, EC 2.7.2.8
  N-acetyl-L-glutamate + ATP = N-acetyl-L-glutamyl 5-phosphate + ADP [RHEA:14629]
  Location: Cytoplasm
Step 3 of 4: N-acetyl-gamma-glutamyl-phosphate reductase, gene argC (PD_0294), UniProt Q87EL1, EC 1.2.1.38
  N-acetyl-L-glutamate 5-semialdehyde + phosphate + NADP(+) = N-acetyl-L-glutamyl 5-phosphate + NADPH + H(+) [RHEA:21588]
  Location: Cytoplasm
  Function: Catalyzes the NADPH-dependent reduction of N-acetyl-5-glutamyl phosphate to yield N-acetyl-L-glutamate 5-semialdehyde.
  Evidence for the pathway: by sequence model
Step 4 of 4: Acetylornithine aminotransferase, gene argD (PD_0654), UniProt Q87DM8, EC 2.6.1.11
  N(2)-acetyl-L-ornithine + 2-oxoglutarate = N-acetyl-L-glutamate 5-semialdehyde + L-glutamate [RHEA:18049]
  Cofactors: pyridoxal 5'-phosphate
  Location: Cytoplasm
  Evidence for the pathway: by sequence model

Sub-pathway: carbamoyl phosphate from bicarbonate
Step 1 of 1: Carbamoyl phosphate synthase small chain, gene carA (PD_0398), UniProt Q87EB9, EC 6.3.5.5
  hydrogencarbonate + L-glutamine + 2 ATP + H2O = carbamoyl phosphate + L-glutamate + 2 ADP + phosphate + 2 H(+) [RHEA:18633]
  L-glutamine + H2O = L-glutamate + NH4(+) [RHEA:15889]
  Function: Small subunit of the glutamine-dependent carbamoyl phosphate synthetase (CPSase). CPSase catalyzes the formation of carbamoyl phosphate from the ammonia moiety of glutamine, carbonate, and phosphate donated by ATP, constituting the first step of 2 biosynthetic pathways, one leading to arginine and/or urea and the other to pyrimidine nucleotides. The small subunit (glutamine amidotransferase) binds and cleaves glutamine to supply the large subunit with the substrate ammonia.
  Evidence for the pathway: by sequence model
Step 1 of 1: Carbamoyl phosphate synthase large chain, gene carB (PD_0399), UniProt Q87EB8, EC 6.3.4.16, 6.3.5.5
  hydrogencarbonate + L-glutamine + 2 ATP + H2O = carbamoyl phosphate + L-glutamate + 2 ADP + phosphate + 2 H(+) [RHEA:18633]
  hydrogencarbonate + NH4(+) + 2 ATP = carbamoyl phosphate + 2 ADP + phosphate + 2 H(+) [RHEA:18029]
  Cofactors: Mg(2+), Mn(2+)
  Evidence for the pathway: by sequence model

Sub-pathway: L-arginine from L-ornithine and carbamoyl phosphate
Step 2 of 3: Argininosuccinate synthase, gene argG (PD_0291), UniProt P59606, EC 6.3.4.5
  L-citrulline + L-aspartate + ATP = 2-(N(omega)-L-arginino)succinate + AMP + diphosphate + H(+) [RHEA:10932]
  Location: Cytoplasm
  Evidence for the pathway: by sequence model
Step 3 of 3: Argininosuccinate lyase, gene argH (PD_0295), UniProt P59621, EC 4.3.2.1
  2-(N(omega)-L-arginino)succinate = fumarate + L-arginine [RHEA:24020]
  Location: Cytoplasm
  Evidence for the pathway: by sequence model
